Lysine Metabolism in Escherichia coli O111:H- str. 11128
Subsystem of iECO111_1330, a genome-scale metabolic model of Escherichia coli O111:H- str. 11128. It holds 3 reactions and 3 genes.

1. Piperideine dehydrogenase, EC 1.5.1
   2 H2O + NAD+ + Piperideine => 5-Aminopentanoate + H+ + NADH  (cytosol)
   Genes: garR [ECO111_3947]

2. Glutarate-semialdehyde:NAD+ oxidoreductase, EC 1.2.1.20
   H2O + NAD+ + 5-Oxopentanoate <=> Glutarate + 2 H+ + NADH  (cytosol)
   Genes: gabD [ECO111_3385]

3. Glutaryl-CoA synthetase, EC 6.2.1.6
   ATP + CoA + Glutarate => ADP + Glutaryl-CoA mitochondria + Phosphate  (cytosol)
   Genes: sucD [ECO111_0745]